Organism: Homo sapiens

Ligands in cell-cell communication lists:
1. TCTN1 (Tectonic-1): listed by Cellinker (via LIANA), NicheNet v2

Receptor: TMEM216
Protein name: Transmembrane protein 216